malvidin-3-glucoside
Bos taurus, Comparative Toxicogenomics Database, MeSH C458419

Malvidin-3-glucoside results in increased phosphorylation of protein:
- AKT1, NOS3 (PMID 22959858)

Malvidin-3-glucoside results in increased expression of mRNA:
- NOS3 (PMID 22959858)

Interactions in context:
- malvidin-3-glucoside inhibits the reaction [Peroxynitrous Acid results in decreased phosphorylation of AKT1 protein] (PMID 22959858)
- malvidin-3-glucoside inhibits the reaction [Peroxynitrous Acid results in increased secretion of IL6 protein] (PMID 22959858)
- malvidin-3-glucoside inhibits the reaction [Peroxynitrous Acid results in increased degradation of NFKBIA protein] (PMID 22959858)
- malvidin-3-glucoside inhibits the reaction [Peroxynitrous Acid results in increased expression of NOS2 mRNA] (PMID 22959858)
- malvidin-3-glucoside inhibits the reaction [Peroxynitrous Acid results in increased expression of NOS2 protein] (PMID 22959858)
- Peroxynitrous Acid promotes the reaction [malvidin-3-glucoside results in increased expression of NOS3 mRNA] (PMID 22959858)
- malvidin-3-glucoside inhibits the reaction [Peroxynitrous Acid results in increased expression of PTGS2 protein] (PMID 22959858)
